Caption: Representation of glucose, fructose, and gluconate metabolism in P. putida KT2440. Metabolic networks were reconstructed with the postgenomic analysis tools of Kanehisa (, ) refined manually, as indicated in Materials and Methods. The early stages of the EM and ED routes of P. putida are highlighted with different colors. Every step is associated with the PP number(s) of the TIGR annotation (www.tigr.org) of the protein predicted to execute each of the reactions. Note that F6P cannot be transformed into F1,6P2 because this bacterium totally lacks the enzyme F6P kinase. On the contrary, F1,6P2 can be transformed to F6P by virtue of the existing F1,6P2. The key locations of the genes encoding 2-dehydro,3-deoxyphosphogluconate aldolase (eda) and fructose-1,6-bisaldolase (fda) are highlighted. The site of the PTS type II enzyme, which acts as a transporter and kinase for fructose metabolism (fruB), is indicated as well. AcCoA, acetyl coenzyme A; DHAP, dihydroxyacetone phosphate; PEP, phosphoenolpyruvate.
Paper: Genetic Evidence that Catabolites of the Entner-Doudoroff Pathway Signal C Source Repression of the σ54 Pu Promoter of Pseudomonas putida. Francisco Velázquez, et al. J Bacteriol. 2004 Dec;186(24):8267-8275. PMC532441, FIG. 2
Pathway figure: Representation of glucose, fructose, and gluconate metabolism in P
